Eudesobovatol B
KEGG compound C17677

Properties
- Formula: C33H44O4
- Exact mass: 504.3240
- Mol weight: 504.70

Cross-references
- PubChem: 163311806
- KNApSAcK: C00012820
